XylGlcAXylRbo5Px2GalNAcGlucNAcMan6PR (cpd37138) in ModelSEED biochemistry

formula C51H83N3O48P3R3, charge -4; SMILES *[NH2+][C@H](C(*)=O)[C@H](*)O[C@H]1O[C@H](COP(=O)([O-])[O-])[C@@H](O[C@@H]2O[C@H](CO)[C@@H](O)[C@H](O[C@@H]3O[C@H](CO)[C@H](O)[C@H](OP(=O)([O-])OC[C@@H](O)[C@@H](O)[C@@H](O)COP(=O)([O-])OC[C@@H](O[C@@H]4OC[C@@H](O[C@@H]5O[C@H](C(=O)[O-])[C@@H](O)[C@H](O[C@H]6OC[C@@H](O)[C@H](O)[C@H]6O)[C@H]5O)[C@H](O)[C@H]4O)[C@@H](O)[C@@H](O)CO)[C@H]3NC(C)=O)[C@H]2NC(C)=O)[C@H](O)[C@@H]1O

Synonyms: a 3-O-[alpha-Xyl-(1->3)-beta-GlcA(1->4)-beta-Xyl-(1->4)-(Rbo5P)2-3-betaGalNAc-(1->3)-betaGlucNAc-(1->4)-(P6)-O-alphaMan]-Ser/Thr-[protein]; a 3-O-alpha-xylosyl-(1->3)-beta-glucuronosyl-(1->4)-[beta-D-xylosyl-(1->4)-(ribitol-5-phosphate)2-3-N-acetyl-beta-D-galactosaminyl-(1->3)-N-acetyl-beta-D-glucosaminyl-(1->4)-6-phospho-alpha-D-mannosyl)]-Ser/Thr-[protein]

MetaCyc XylGlcAXylRbo5Px2GalNAcGlucNAcMan6PR

Formed in:
- UDP-xylose + GlcA-Xyl-Rbo5Px2-GalNAc-GlucNAc-Man6P-R <=> UDP + H+ + XylGlcAXylRbo5Px2GalNAcGlucNAcMan6PR (rxn47651)
Consumed in:
- UDPglucuronate + XylGlcAXylRbo5Px2GalNAcGlucNAcMan6PR <=> UDP + H+ (rxn41757)